Reptarenavirus RNA-directed RNA polymerase L
KEGG ortholog K26277
Symbol: L
EC: 2.7.7.48, 3.1.-.-
